# ATRX-DAXX complex

Organism: Homo sapiens
Source: CORUM
Cell line: HeLa nuclear extracts
Purification: anti bait coimmunoprecipitation; molecular sieving
Reference: PMID 12953102

ATRX and DAXX colocalize in promyelocytic leukemia nuclear bodies. Two other subunits of the complex were found in the analysis, which have not been further characterized: DAP50 and DAP60.

Subunits (2):
- ATRX (ATRX chromatin remodeler): Transcriptional regulator ATRX
- DAXX (death domain associated protein): Death domain-associated protein 6

Synonyms: ATRX chromatin-remodeling complex
Functions: nucleus; DNA topological change; regulation of DNA-templated transcription; chromosome organization
Disease: The level of this complex is significantly decreased in an ATRX patient cell line.
